GFRA1 (Homo sapiens): relations recorded in INOH
The pairs below are inferred automatically from reactions and complexes. Any citations are for those, not for the pair itself. Where INOH names a whole class, such as kinases, every member is listed, tested or not.

GFRA1 changes the state of AKT1 [PMID 13678960, 15996891, 16303314]; AKT2 [PMID 13678960, 15996891, 16303314]; AKT3 [PMID 13678960, 15996891, 16303314].
GFRA1 controls phosphorylation of AKT1 [PMID 15996891, 16303314]; AKT2 [PMID 15996891, 16303314]; AKT3 [PMID 15996891, 16303314].